UCH proteinases

Organism: Homo sapiens
Source: Reactome R-HSA-5689603

DUBs of the Ub C-terminal Hydrolase (UCH) family are thiol proteases that have an N-terminal catalytic domain sometimes followed by C-terminal extensions that mediate protein-protein interactions. Humans have four UCH DUBs (UCH-L1, UCH-L3, UCH37/UCH-L5, and BAP1) that can be divided into the smaller UCH DUBs (UCH-L1 and UCH-L3), which cleave small leaving groups from the C-terminus of ubiquitin (Larsen et al. 1998), and the larger UCH DUBs (UCH37 and BAP1), which can disassemble poly-Ub chains (Misaghi et al. 2009, Lam et al. 1997).
PMID: 19243136, 9034192, 9521656, 16325574, 19188440

Parent pathway: Deubiquitination

Steps, following the curated links (steps without a link are placed after those that make their inputs):

Step 1: ADRM1 binds 26S proteasome
ADRM1 + 26S proteasome => ADRM1:26S proteasome
Takes place in: cytosol
ADRM1 (also called Rpn13) interacts with the 26S proteasome base unit PRDM1 (Rpn2) via its amino-terminus and is found in the majority of 26S proteasomes. It is a receptor for Ubiquitin (Ub) that can bind K48-linked di-Ub (Schreiner et al. 2008, Husnjak et al. 2008) and de-ubiquitinating enzymes (DUBs) such as PSMD14 (Rpn11, POH1), USP14, and UCHL5 (UCH37) (Reyes-Turcu et al., 2009). Together, these DUBs disassemble poly-Ub chains and recycle ubiquitin during proteasomal degradation.
Where:
  26S proteasome = complex of 20S CP, 19S regulatory particle
  20S CP = complex of 2 20S CP inner ring, 2 20S CP outer ring
  20S CP inner ring = complex of PSMB3, PSMB7, PSMB5, PSMB6, PSMB4, PSMB2, PSMB1
  20S CP outer ring = complex of PSMA6, PSMA3, PSMA7, PSMA1, PSMA5, PSMA2, PSMA4
  19S regulatory particle = complex of 19S RP lid, 19S RP base
  19S RP lid = complex of PSMD8, LP2
  LP2 = complex of 19S RP Lid Module 1, 19S RP LP3
  19S RP Lid Module 1 = complex of PSMD11, RPN8:RPN5:RPN9:RPN11
  RPN8:RPN5:RPN9:RPN11 = complex of PSMD14, PSMD7, PSMD12, PSMD13
  19S RP LP3 = complex of PSMD6, PSMD3, SEM1
  19S RP base = complex of ADRM1, PSMD1, RPT5:RPT4, PSMC2:PSMC1:PSMD2, RPT3:RPT6
  RPT5:RPT4 = complex of PSMC6, PSMC3
  PSMC2:PSMC1:PSMD2 = complex of RPT1:RPT2, PSMD2
  RPT1:RPT2 = complex of PSMC1, PSMC2
  RPT3:RPT6 = complex of PSMC5, PSMC4
  ADRM1:26S proteasome = complex of ADRM1, 26S proteasome
PMID: 19489724, 18497817, 18497827
Leads to: step 2
Leads on, in another pathway, to: ADRM1:26S proteaseome binds USP14 (in Ub-specific processing proteases)

Step 2: ADRM1:26S proteaseome binds UCHL5
ADRM1:26S proteasome + UCHL5 => ADRM1:26S proteasome:UCHL5
Takes place in: cytosol
The C-terminal extension of UCHL5 (UCH37) binds to ADRM1, part of the proteasomal 19S regulatory subunit which is itself a subunit of the 26S proteasome. Binding of UCHL5 enhances its DUB activity (Qiu et al. 2006). UCHL5 forms oligomers in solution that have very low DUB activity. Binding with ADRM1 is 1:1, preventing oligomerization of UCHL5 while making the active site of UCHL5 accessible to Ubiquitin (Jiao et al. 2014). When associated with the proteasome, UCHL5 disassembles poly-Ub chains by hydrolyzing the distal ubiquitin from a chain. This dissassembly of the degradation signal from only the distal end of polyubiquitin chains may selectively rescue poorly ubiquitinated or slowly degraded Ub-protein conjugates from proteolysis (Lam et al. 1997).
Where:
  ADRM1:26S proteasome:UCHL5 = complex of ADRM1:26S proteasome, UCHL5
PMID: 17139257, 9034192, 24752541, 16990800

Step 3: BAP1 binds Ub-HCFC1
BAP1 + K48polyUb,K63polyUb-HCFC1 => BAP1:K48polyUb,K63polyUb-HCFC1
Takes place in: nucleoplasm
BRCA1 associated protein 1 (BAP1) is a tumour suppressor that is believed to mediate its effects through chromatin modulation, transcriptional regulation, and possibly via the ubiquitin-proteasome system and the DNA damage response pathway (Eletr & Wilkinson 2011, Murali et al. 2013). BAP1 mediates the deubiquitination of Host cell factor 1 (HCFC1) thereby regulating cell growth, though deubiquitination of HCFC1 does not lead to increased HCFC1 stability. HCFC1 is K48 and K63 ubiquitinated. The major site of linkage are lysines 1807 and 1808 (Machida et al. 2009).
Where:
  K48polyUb,K63polyUb-HCFC1: with ubiquitinylated lysine at 1807
  BAP1:K48polyUb,K63polyUb-HCFC1 = complex of BAP1, K48polyUb,K63polyUb-HCFC1
PMID: 19815555, 21484256, 23277170, 19188440
Leads to: step 4

Step 4: BAP1:Ub-HCFC1 deubiquitinates BAP1:Ub-HCFC1
BAP1:K48polyUb,K63polyUb-HCFC1 + H2O => K48-polyUb, K63-polyUb + BAP1:HCFC1
Takes place in: nucleoplasm
Catalysed by: BAP1:K48polyUb,K63polyUb-HCFC1, cysteine-type deubiquitinase activity (active unit: BAP1) (EC 3.4.19.12)
BRCA1 associated protein 1 (BAP1) is a tumour suppressor that is believed to mediate its effects through chromatin modulation, transcriptional regulation, and possibly via the ubiquitin-proteasome system and the DNA damage response pathway (Murali et al. 2013). BAP1 mediates the deubiquitination of Host cell factor 1 (HCFC1) thereby regulating cell growth (Eletr & Wilinson 2011), though deubiquitination of HCFC1 does not lead to increased HCFC1 stability. HCFC1 is K48 and K63 ubiquitinated; the major site of linkage are lysines 1807 and 1808 (Machida et al. 2009).
Where:
  K48-polyUb, K63-polyUb = any of K48-polyubiquitin, K63polyUb
  BAP1:HCFC1 = complex of BAP1, HCFC1
PMID: 19815555, 21484256, 23277170

Step 5: BAP1 binds BRCA1:BARD1
BAP1 + BARD1 => BAP1:BARD1
Takes place in: nucleoplasm
BRCA1-associated protein 1 (BAP1) is a ubiquitin COOH-terminal hydrolase that was initially identified as a protein that binds the RING finger domain of the breast and ovarian tumor suppressor BRCA1. The extreme C-terminal segment of BAP1, which is 38% identical to the C-terminus of UCHL5 (UCH37), is necessary for binding to BRCA1 (Jensen et al. 1998). The N-terminal portion of BAP1 binds BARD1 (Nishikawa et al. 2009). BARD1:BRCA1 constitutes a RING heterodimer E3 ligase. BAP1 binding with BARD1 interferes with BARD1-BRCA association. BAP1 can also deubiquitinate the polyubiquitin chains mediated by BRCA1:BARD1 (Nishikawa et al. 2009).
BAP1 is a tumour suppressor that is believed to mediate its effects through chromatin modulation, transcriptional regulation, and possibly via the ubiquitin-proteasome system and the DNA damage response pathway (Murali et al. 2013).
Where:
  BAP1:BARD1 = complex of BAP1, BARD1
PMID: 19117993, 23277170, 9528852

Step 6: Histone H2A is dubiquitinated by the PR-DUB complex
Ub-histone H2A + H2O => Ubiquitin + Histone H2A
Takes place in: nucleoplasm
Catalysed by: PR-DUB complex, cysteine-type deubiquitinase activity (active unit: BAP1) (EC 3.4.19.12)
BAP1 is the catalytic component of the PR-DUB complex, which deubiquitinates Lysine-120 monoubiquitinated Histone H2A (H2AK119ub1) (Scheuermann et al. 2010). The PR-DUB complex consists of BAP1, ASXL1/2, KDM1B, FOXK1/2, HCFC1 and MBD5/6 (Yu et al. 2010, Dey et al. 2012, Baymaz et al. 2014).
Where:
  Ub-histone H2A = any of Ub-HIST3H2A, Ub-histone HIST2H2A, Ub-histone HIST1 H2A
  Ub-HIST3H2A: with ubiquitinylated lysine at 120
  Ub-histone HIST2H2A = any of Ub-HIST2H2AA3, Ub-HIST2H2AB, Ub-HIST2H2AC
  Ub-HIST2H2AA3: with ubiquitinylated lysine at 120
  Ub-HIST2H2AB: with ubiquitinylated lysine at 120
  Ub-HIST2H2AC: with ubiquitinylated lysine at 120
  Ub-histone HIST1 H2A = any of Ub-HIST1H2AA (H2AC1), Ub-HIST1H2AB (H2AC4), Ub-HIST1H2AC (H2AC6), Ub-HIST1H2AD (H2AC7), Ub-HIST1H2AG, Ub-HIST1H2AH, Ub-HIST1H2AJ
  Ub-HIST1H2AA (H2AC1): with ubiquitinylated lysine at 120
  Ub-HIST1H2AB (H2AC4): with ubiquitinylated lysine at 120
  Ub-HIST1H2AC (H2AC6): with ubiquitinylated lysine at 120
  Ub-HIST1H2AD (H2AC7): with ubiquitinylated lysine at 120
  Ub-HIST1H2AG: with ubiquitinylated lysine at 120
  Ub-HIST1H2AH: with ubiquitinylated lysine at 120
  Ub-HIST1H2AJ: with ubiquitinylated lysine at 120
  Ubiquitin = any of RPS27A(1-76), UBA52(1-76), UBB(1-76), UBB(77-152), UBB(153-228), UBC(1-76), UBC(77-152), UBC(153-228), UBC(229-304), UBC(305-380), UBC(381-456), UBC(457-532), UBC(533-608), UBC(609-684)
  Histone H2A = any of Histone HIST1H2A, Histone HIST2H2A, HIST3H2A
  Histone HIST1H2A = any of HIST1H2AA (H2AC1), HIST1H2AB (H2AC4), HIST1H2AC (H2AC6), HIST1H2AD (H2AC7), HIST1H2AG, HIST1H2AH, HIST1H2AJ
  Histone HIST2H2A = any of HIST2H2AA3, HIST2H2AB, HIST2H2AC
  PR-DUB complex = complex of KDM1B, PR-DUB core complex, MBD5,MBD6, FOXK1,FOXK2, HCFC1
  PR-DUB core complex = complex of BAP1, ASXL1,ASXL2
  ASXL1,ASXL2 = any of ASXL1, ASXL2
  MBD5,MBD6 = any of MBD5, MBD6
  FOXK1,FOXK2 = any of FOXK1, FOXK2
PMID: 22878500, 20805357, 20436459, 24634419

Step 7: UCHL3, SENP8 cleave NEDD8
UCHL3,SENP8:NEDD8(1-88) + H2O => NEDD8(77-81) + UCHL3,SENP8:NEDD8
Takes place in: cytosol
Catalysed by: UCHL3,SENP8:NEDD8(1-88), deNEDDylase activity (active unit: UCHL3,SENP8)
UCHL3 and SENP8 (DEN1) remove the C-terminal extension of NEDD8 propeptides, exposing a C-terminal Gly residue. UCHL3 can also process ubiquitin (Wada et al. 1998). UCHL3 and SENP8 are probably functionally redundant in NEDD8 processing as deletion of either enzyme does not lead to neddylation defects (Chan et al. 2008, Kurihara et al. 2000).
Where:
  UCHL3,SENP8:NEDD8(1-88) = complex of NEDD8(1-81), UCHL3,SENP8
  UCHL3,SENP8 = any of UCHL3, SENP8
  UCHL3,SENP8:NEDD8 = complex of NEDD8, UCHL3,SENP8
PMID: 10713173, 18782863, 9790970
Leads on, in another pathway, to: Release of mature NEDD8 (in Neddylation)

Step 8: UCHL5, USP15 deubiquitinate TGFBR1
TGFB1:TGFBR2:Ub-p-TGFBR1:Ub-SMAD7:UCHL5/USP15 [plasma membrane] + 2 H2O [cytosol] => TGFB1:TGFBR2:p-TGFBR1:Ub-SMAD7 [plasma membrane] + ubiquitin [cytosol] + UCHL5/USP15 [cytosol]
Catalysed by: TGFB1:TGFBR2:Ub-p-TGFBR1:Ub-SMAD7:UCHL5/USP15 [plasma membrane], cysteine-type deubiquitinase activity (active unit: UCHL5) (EC 3.4.19.12)
Ubiquitin C-terminal hydrolase UCHL5 (UCH37) deubiquitinates TGFBR1, stabilizing TGF-beta receptor complex and prolonging TGF-beta receptor signaling. Deubiqutination of SMAD7 by UCHL5 has not been examined in this context (Wicks et al. 2005). Ubiquitin peptidase USP15 also deubiquitinates and stabilizes TGFBR1, leading to enhanced signaling by TGF-beta receptor complex. USP15 does not affect the ubiquitination status of SMAD7. Amplification of USP15 has recently been reported in glioblastoma, breast and ovarian cancer. In advanced glioblastoma, TGF-beta receptor signaling acts as an oncogenic factor, and USP15-mediated upregulation of TGF-beta receptor signaling may be a key factor in glioblastoma pathogenesis (Eichhorn et al. 2012). The role of UCHL5 was inferred from experiments using recombinant mouse Uchl5 and Smad7 with recombinant human TGF-beta receptors. The role of USP15 was established by experiments using human proteins.
Where:
  TGFB1:TGFBR2:Ub-p-TGFBR1:Ub-SMAD7:UCHL5/USP15 = complex of TGFB1:TGFBR2:Ub-p-TGFBR1:Ub-SMAD7, UCHL5/USP15
  TGFB1:TGFBR2:Ub-p-TGFBR1:Ub-SMAD7 = complex of TGFB1: p-TGFBR: I-SMAD7, 2 ubiquitin
  TGFB1: p-TGFBR: I-SMAD7 = complex of TGFB1:TGFBR2:p-TGFBR1, SMAD7
  TGFB1:TGFBR2:p-TGFBR1 = complex of Phospho-TGF-beta I receptor complex, TGFBR2 homodimer, Dimeric TGFB1
  Phospho-TGF-beta I receptor complex = complex of 2 p-TGFBR1
  p-TGFBR1: with O-phospho-L-serine at 165, O-phospho-L-threonine at 185, O-phospho-L-threonine at 186, O-phospho-L-serine at 187, O-phospho-L-serine at 189, O-phospho-L-serine at 191
  TGFBR2 homodimer = complex of 2 TGFBR2
  Dimeric TGFB1 = complex of 2 TGFB1
  ubiquitin = any of RPS27A(1-76), UBA52(1-76), UBB(1-76), UBB(77-152), UBB(153-228), UBC(1-76), UBC(77-152), UBC(153-228), UBC(229-304), UBC(305-380), UBC(381-456), UBC(457-532), UBC(533-608), UBC(609-684)
  UCHL5/USP15 = any of UCHL5, USP15
  TGFB1:TGFBR2:p-TGFBR1:Ub-SMAD7 = complex of TGFB1: p-TGFBR: I-SMAD7, ubiquitin
PMID: 22344298, 16027725
Follows, from another pathway: UCHL5 binds SMAD7 in complex with ubiquitinated TGFBR1 (in Downregulation of TGF-beta receptor signaling)

Step 9: BAP1 binds BAP1-interacting complex
BAP1 + BAP1-interacting complex => BAP1:BAP1-interacting complex
Takes place in: nucleoplasm
BRCA1-associated protein 1 (BAP1) is a ubiquitin COOH-terminal hydrolase that was initially identified as a protein that binds the RING finger domain of the breast and ovarian tumor suppressor BRCA1. BAP1 is a tumour suppressor that is believed to mediate its effects through chromatin modulation, transcriptional regulation, and possibly via the ubiquitin-proteasome system and the DNA damage response pathway (Murali et al. 2013).
The C-terminal coiled coil motif of BAP1 directly interacts with the zinc fingers of the transcription factor Yin Yang 1 (YY1) (Yu et al. 2010), part of a multiprotein complex containing numerous transcription factors and cofactors including the transcriptional regulator Host cell factor 1 (HCFC1), which binds the N-terminal portion of BAP1 (Misaghi et al. 2009, Machida et al. 2009). HCFC1 is a chromatin-associated protein initially identified as part of a multiprotein complex comprising the viral coactivator VP16 and the POU domain transcription factor POU2F1. During herpes simplex virus infection, this complex is recruited to the enhancer/promoter of the immediate-early gene to activate viral gene expression (Kristie et al. 2010).
The C-terminal extension of UCHL5 mediates association with Adrm1/Rpn13 of the proteasomal 19S regulatory subunit and with NFRKB of the INO80 chromatin remodeling complex. The extreme C-terminal segment of BAP1 is 38% identical to the C-terminus of UCHL5 (UCH37) and is necessary for binding to YY1 (Yu et al. 2010).
Where:
  BAP1-interacting complex = complex of YY1, BAP1-interacting core complex
  BAP1-interacting core complex = complex of ASXL1,ASXL2, OGT, FOXK1,FOXK2, HCFC1
  BAP1:BAP1-interacting complex = complex of BAP1, BAP1-interacting complex
PMID: 19815555, 20805357, 19117993, 23277170, 19682612, 19188440, 9528852

Step 10: UCHL1, UCHL3 cleave ubiquitin adducts
UCHL1,UCHL3:Ub-Lys [cytosol] + H2O [cytosol] => L-lysine [cytoplasm] + UCHL1,UCHL3:Ub [cytosol]
Catalysed by: UCHL1,UCHL3:Ub-Lys [cytosol], cysteine-type deubiquitinase activity (active unit: UCHL1,UCHL3) (EC 3.4.19.12)
UCHL1 and UCHL3 can hydrolyze several short C-terminal ubiquitin adducts to generate ubiquitin monomers (Wilkinson et al. 1989, Wada et al. 1998, Larsen et al. 1998). This liberates small molecule nucleophiles that may have inadvertently reacted with Ub C-terminal thiolesters. Because these enzymes can cleave small peptides from the C-terminus of Ub, they could also function in recycling Ub from incomplete proteasomal or lysosomal protein degradation. UCHL3, but not UCHL1, is able to cleave the C-terminus of Neural precursor cell expressed developmentally downregulated protein 8 (NEDD8), a ubiquitin-like protein that activates the largest ubiquitin E3 ligase family, the cullin-RING ligases (Wada et al. 1998, Enchev et al. 2015). UCHL1 and 3 are specifically expressed in neurons, cells of the diffuse neuroendocrine system and their tumors. A polymorphism (S18Y) in UCHL1 is associated with a reduced risk for Parkinson's disease (Wang et al. 2002) and its overexpression is protective in models of Alzheimer's disease (Gong et al. 2006). UCHL1 has been shown to interact with alpha-synuclein, but as a ubiquitin ligase rather than as a ubiquitin hydrolase (Liu et al. 2002). It is K63-polyubiquitinated by Parkin in cooperation with the Ubc13/Uev1a E2 ubiquitin-conjugating enzyme complex, promoting UCH-L1 degradation by the autophagy-lysosome pathway (McKeon et al. 2015).
Where:
  UCHL1,UCHL3:Ub-Lys = complex of UCHL1,UCHL3, Ub-Lys
  UCHL1,UCHL3 = any of UCHL1, UCHL3
  Ub-Lys = any of N6-glycyl-L-lysine-RPS27A(1-76), N6-glycyl-L-lysine-UBA52(1-76), N6-glycyl-L-lysine-UBB(1-76), N6-glycyl-L-lysine-UBB(77-152), N6-glycyl-L-lysine-UBB(153-228), N6-glycyl-L-lysine-UBC(1-76), N6-glycyl-L-lysine-UBC(77-152), N6-glycyl-L-lysine-UBC(153-228), N6-glycyl-L-lysine-UBC(229-304), N6-glycyl-L-lysine-UBC(305-380), N6-glycyl-L-lysine-UBC(381-456), N6-glycyl-L-lysine-UBC(457-532), N6-glycyl-L-lysine-UBC(533-608), N6-glycyl-L-lysine-UBC(609-684)
  N6-glycyl-L-lysine-RPS27A(1-76): with N6-glycyl-L-lysine at 76
  N6-glycyl-L-lysine-UBA52(1-76): with N6-glycyl-L-lysine at 76
  N6-glycyl-L-lysine-UBB(1-76): with N6-glycyl-L-lysine at 76
  N6-glycyl-L-lysine-UBB(77-152): with N6-glycyl-L-lysine at 152
  N6-glycyl-L-lysine-UBB(153-228): with N6-glycyl-L-lysine at 228
  N6-glycyl-L-lysine-UBC(1-76): with N6-glycyl-L-lysine at 76
  N6-glycyl-L-lysine-UBC(77-152): with N6-glycyl-L-lysine at 152
  N6-glycyl-L-lysine-UBC(153-228): with N6-glycyl-L-lysine at 228
  N6-glycyl-L-lysine-UBC(229-304): with N6-glycyl-L-lysine at 304
  N6-glycyl-L-lysine-UBC(305-380): with N6-glycyl-L-lysine at 380
  N6-glycyl-L-lysine-UBC(381-456): with N6-glycyl-L-lysine at 456
  N6-glycyl-L-lysine-UBC(457-532): with N6-glycyl-L-lysine at 532
  N6-glycyl-L-lysine-UBC(533-608): with N6-glycyl-L-lysine at 608
  N6-glycyl-L-lysine-UBC(609-684): with N6-glycyl-L-lysine
  L-lysine = L-lysinium(1+)
  UCHL1,UCHL3:Ub = complex of UCHL1,UCHL3, ubiquitin
PMID: 12210873, 12408865, 2530630, 25403879, 9790970, 9521656, 25531226, 16923396

Step 11: UCHL5 binds INO80 complex
UCHL5 + INO80 complex => UCHL5:INO80 complex
Takes place in: nucleoplasm
The C-terminal extension of UCHL5 (UCH37) binds NFRKB within the INO80 chromatin remodeling complex (Yao et al. 2006, 2008, Conoway & Conoway 2009).
Where:
  INO80 complex = complex of INO80B, INO80, YY1, NFRKB, INO80C, ACTR5, ACTB, ACTL6A, ACTR8, MCRS1, TFPT, INO80D, INO80E, RUVBL1
  UCHL5:INO80 complex = complex of UCHL5, INO80 complex
PMID: 19062292, 16906146, 18922472

Genes (82): ACTB, ACTL6A, ACTR5, ACTR8, ADRM1, ASXL1, ASXL2, BAP1, BARD1, FOXK1, FOXK2, H2AC1, H2AC11, H2AC12, H2AC14, H2AC18, H2AC20, H2AC21, H2AC25, H2AC4, H2AC6, H2AC7, HCFC1, INO80, INO80B, INO80C, INO80D, INO80E, KDM1B, MBD5, MBD6, MCRS1, NEDD8, NFRKB, OGT, PSMA1, PSMA2, PSMA3, PSMA4, PSMA5, PSMA6, PSMA7, PSMB1, PSMB2, PSMB3, PSMB4, PSMB5, PSMB6, PSMB7, PSMC1, PSMC2, PSMC3, PSMC4, PSMC5, PSMC6, PSMD1, PSMD11, PSMD12, PSMD13, PSMD14, PSMD2, PSMD3, PSMD6, PSMD7, PSMD8, RPS27A, RUVBL1, SEM1, SENP8, SMAD7, TFPT, TGFB1, TGFBR1, TGFBR2, UBA52, UBB, UBC, UCHL1, UCHL3, UCHL5, USP15, YY1